One subsystem of OptFlux repository model iLB1027, a genome-scale metabolic model of an organism that the file does not name: 4 reactions and 5 genes.
The model file names no subsystems; reactions are grouped by the subsystem or pathway that their identifiers have in BiGG, VMH, KEGG or MetaCyc, so a group may be only a fragment of its pathway.

1. Pyridoxine:oxygen oxidoreductase (deaminating), EC 1.1.3.12, 1.4.3.5
   Pyridoxine + Oxygen => Hydrogen peroxide + Pyridoxal  (cytoplasm)
   Genes: G_310444 or G_309504

2. Pyridoxine 4-dehydrogenase, EC 1.2.3.8
   NADP+ + Pyridoxine <=> H+ + NADPH + Pyridoxal  (cytoplasm)
   Genes: G_311764 or G_301630

3. Pyridoxamine-pyruvic transaminase
   Pyridoxamine + Pyruvate <=> L-Alanine + Pyridoxal  (cytoplasm)
   Genes: G_301057

4. Pyridoxine 5-phosphate:oxygen oxidoreductase
   Oxygen + Pyridoxine phosphate => Hydrogen peroxide + Pyridoxal phosphate  (cytoplasm)
   Genes: G_310444

Subsystem: Vitamin B6 metabolism